EC 2.3.1.117: 2,3,4,5-tetrahydropyridine-2,6-dicarboxylate N-succinyltransferase (BRENDA)
Reaction: succinyl-CoA + (S)-2,3,4,5-tetrahydropyridine-2,6-dicarboxylate + H2O = CoA + N-succinyl-L-2-amino-6-oxoheptanedioate
Class: Transferases > Acyltransferases > Transferring groups other than aminoacyl groups
Synonyms: DapD, Mtb-DapD, PA3666, succinyl-CoA:tetrahydrodipicolinate N-succinyltransferase, succinyltransferase, tetrahydrodipicolinate, tetrahydrodipicolinate N-succinyltransferase, tetrahydrodipicolinate succinylase, tetrahydrodipicolinate succinyltransferase, tetrahydrodipicolinate-N-succinyltransferase, THDP
BRENDA pathways: lysine metabolism
KEGG pathways: Lysine biosynthesis; Microbial metabolism in diverse environments
MetaCyc pathways: L-lysine biosynthesis I

Born, T.L.; Blanchard, J.S. Structure/function studies on enzymes in the diaminopimelate pathway of bacterial cell wall biosynthesis (1999), Curr. Opin. Chem. Biol., 3, 607-613.
Organisms: Escherichia coli, Mycobacterium tuberculosis variant bovis
Protein: enzyme is a member of the hexapeptide acyltransferase superfamily [Escherichia coli]
Natural substrates and products: succinyl-CoA + (2S)-2,3,4,5-tetrahydropyridine-2,6-dicarboxylic acid -> CoA + (2S)-2-[(3-carboxypropanoyl)amino]-6-oxoheptanedioic acid (involved in the biosynthesis of lysine in bacteria, blue-green algae and higher plants) [Escherichia coli, Mycobacterium tuberculosis variant bovis]

Simms, S.A.; Voige, W.H.; Gilvarg, C. Purification and characterization of succinyl-CoA: tetrahydrodipicolinate N-succinyltransferase from Escherichia coli (1984), J. Biol. Chem., 259, 2734-2741.
Organisms: Escherichia coli
Natural substrates and products: succinyl-CoA + (2S)-2,3,4,5-tetrahydropyridine-2,6-dicarboxylic acid <=> CoA + (2S)-2-[(3-carboxypropanoyl)amino]-6-oxoheptanedioic acid (involved in the biosynthesis of lysine in bacteria, blue-green algae and higher plants)
Substrates and products: succinyl-CoA + (2S)-2,3,4,5-tetrahydropyridine-2,6-dicarboxylic acid <=> CoA + (2S)-2-[(3-carboxypropanoyl)amino]-6-oxoheptanedioic acid (product formation is strongly preferred); succinyl-CoA + tetrahydrodipicolinate -> ?
Inhibitors (-): CaCl2 (1 mM, 3% inhibition); CoCl2 (1 mM, 95% inhibition); CuSO4 (1 mM, complete loss of activity); MgCl2 (1 mM, 20% inhibition); MnCl2 (1 mM, 9% inhibition); not inhibited by EDTA and Fe2+; N-ethylmaleimide (16 mM, 42% inhibition); p-chloromercuriphenylsulfonate (0.16 mM, 97% inhibition); ZnCl2 (1 mM, 88% inhibition)
KM: 0.015 mM for succinyl-CoA; 0.022 mM for tetrahydrodipicolinate
Specific activity: 36 µmol/min/mg
Subunits: dimer (2 * 31000, SDS-PAGE)
Molecular weight: 31000 Da (2 * 31000, SDS-PAGE); 68000 Da (gel filtration); 72000 Da (sucrose density gradient centrifugation)
pH optimum: 8.2
pH range: 7-9 (50% of maximal activity at pH 7, 75% of maximal activity at pH 9.0)
Temperature optimum: 37 °C (assay at)
Stability: purification has to be carried out at 0-4°C
Storage: 4°C, 0.001 M 2-mercaptoethanol, 80% remaining activity after 1 month; 4°C, no 2-mercaptoethanol, 4 days, 80% loss of activity
Purification: MnCl2, ammonium sulfate, DEAE-cellulose, acid treatment, hydroxyapatite, phenyl-Sepharose, chromatofocusing

Berges, D.A.; DeWolf, W.E.; Dunn, G.L.; Newmann, D.J.; Schmidt, S.J.; Taggart, J.J.; Gilvarg, C. Studies on the active site of succinyl-CoA:tetrahydrodipicolinate N-succinyltransferase. Characterization using analogs of tetrahydrodipicolinate (1986), J. Biol. Chem., 261, 6160-6167.
Organisms: Escherichia coli
Natural substrates and products: succinyl-CoA + (2S)-2,3,4,5-tetrahydropyridine-2,6-dicarboxylic acid -> CoA + (2S)-2-[(3-carboxypropanoyl)amino]-6-oxoheptanedioic acid
Substrates and products: succinyl-CoA + 3,4-dihydro-2H-1,4-thiazine-3,5-dicarboxylic acid -> ?; succinyl-CoA + 6-amino-2-hydroxypimelic acid -> CoA + N-succinyl-6-amino-2-hydroxypimelate; succinyl-CoA + L-2-aminopimelate -> CoA + N-succinyl-L-aminopimelate (tetrahydrodipicolinate analogue); succinyl-CoA + L-6-amino-L-2-hydroxypimelic acid -> CoA + N-succinyl-L-6-amino-L-2-hydroxypimelate (mixture of isomers); succinyl-CoA + tetrahydrodipicolinate -> ?
Inhibitors (-): 2,6-dihydroxypimelic acid (0.54 mM, 66% inhibition); 2-Hydroxytetrahydropyran-2,6-dicarboxylic acid (competitive inhibition); 2-oxopimelic acid (5 mM, 57% inhibition); 4-oxo-(2E,5E)-heptadien-1,7-dioic acid (0.5 mM, 32% inhibition); 6-aminocaproic acid (5 mM, 35% inhibition); D-2-aminopimelate (competitive vs. L-2-aminopimelate and tetrahydropicolinate); D-2-hydroxypimelic acid (5 mM, 93% inhibition); DL-2-amino-5-thiapimelic acid (5 mM, 75% inhibition); L-2-hydroxypimelic acid (5 mM, 88% inhibition); pimelic acid (5 mM, 43% inhibition)
Ki: 0.000058 mM for 2-Hydroxytetrahydropyran-2,6-dicarboxylic acid; 0.31 mM for D-2-aminopimelate (vs. L-2-aminopimelate); 0.76 mM for D-2-aminopimelate (vs. tetrahydropicolinate)
KM: 0.02 mM for tetrahydrodipicolinate; 1 mM for L-2-aminopimelate; 2 mM for 3,4-dihydro-2H-1,4-thiazine-3,5-dicarboxylic acid

Beaman, T.W.; Binder, D.A.; Blanchard, J.S.; Roderick, S.L. Three-dimensional structure of tetrahydrodipicolinate N-succinyltransferase (1997), Biochemistry, 36, 489-494.
Organisms: Mycobacterium tuberculosis variant bovis
Natural substrates and products: succinyl-CoA + (2S)-2,3,4,5-tetrahydropyridine-2,6-dicarboxylic acid -> CoA + (2S)-2-[(3-carboxypropanoyl)amino]-6-oxoheptanedioic acid
Crystal structure: crystallized from solutions of 16% poly(ethylene glycol) 4000, 200 mM ammonium sulfate, 100 mM HEPES, pH 7.5, and 10% 2-propanol, crystals belong to space group P21, X-ray structure refined to 2.2 A resolution
Cloning: overexpressed in Escherichia coli
Purification: recombinant enzyme

Beaman, T.W.; Blanchard, J.S.; Roderick, S.L. The conformational change and active site structure of tetrahydrodipicolinate N-succinyltransferase (1998), Biochemistry, 37, 10363-10369.
Organisms: Mycobacterium tuberculosis variant bovis
Natural substrates and products: succinyl-CoA + (2S)-2,3,4,5-tetrahydropyridine-2,6-dicarboxylic acid -> CoA + (2S)-2-[(3-carboxypropanoyl)amino]-6-oxoheptanedioic acid
Crystal structure: crystal structure in complex with L-2-aminopimelate/coenzyme A and L-2-amino-6-oxopimelate/coenzyme A at 2.0 A resolution, hanging drop vapor diffusion from solutions of 10-13% poly(ethylene glycol) 4000, 94 mM MES, pH 6.4, 94 mM ammonium sulfate, and 4.7% 2-propanol in the presence of 16 mM (D,L)-2-aminopimelate and 2.5 mM CoA

Shaw-Reid, C.A.; McCormick, M.M.; Sinskey, A.J.; Stephanopoulos, G. Flux through the tetrahydrodipicolinate succinylase pathway is dispensable for L-lysine production in Corynebacterium glutamicum (1999), Appl. Microbiol. Biotechnol., 51, 325-333.
Organisms: Corynebacterium glutamicum
Natural substrates and products: succinyl-CoA + (2S)-2,3,4,5-tetrahydropyridine-2,6-dicarboxylic acid -> CoA + (2S)-2-[(3-carboxypropanoyl)amino]-6-oxoheptanedioic acid (involved in the four-step succinylase branch of the L-lysine biosynthetic pathway)
Substrates and products: succinyl-CoA + (2S)-2,3,4,5-tetrahydropyridine-2,6-dicarboxylic acid -> CoA + (2S)-2-[(3-carboxypropanoyl)amino]-6-oxoheptanedioic acid

Beaman, T.W.; Vogel, K.W.; Drueckhammer, D.G.; Blanchard, J.S.; Roderick, S.L. Acyl group specificity at the active site of tetrahydrodipicolinate N-succinyltransferase (2002), Protein Sci., 11, 974-979.
Organisms: Mycobacterium tuberculosis variant bovis
Crystal structure: crystal structure of the enzyme in ternary complexes with pimelate/succinyl-CoA and L-2-aminopimelate with the nonreactive cofactor analog succinamide-CoA, 2.3 and 2.0 A resolution, crystals are prepared by cocrystallization using the hanging drop vapor diffusion method, drops are formed by mixing 0.005 ml 27 mg/ml enzyme with an equal volume of 17% poly(ethylene glycol) 4000, 188 mM ammonium sulfate, 94 mM MES, pH 6.4, 4.7% 2-propanol, 20 mM pimelate, and 5 mM succinyl-CoA or 5 mM succinamide-CoA

Schuldt, L.; Weyand, S.; Kefala, G.; Weiss, M.S. Cloning, expression, purification, crystallization and preliminary X-ray diffraction analysis of tetrahydrodipicolinate-N-succinyltransferase (Rv1201c) from Mycobacterium tuberculosis (2008), Acta Crystallogr. Sect. F, 64, 863-866.
Organisms: Mycobacterium tuberculosis
Subunits: homotrimer (gel filtration)
Molecular weight: 100000 Da (gel filtration, homotrimer)
Crystal structure: crystallized in the cubic space group I23 or I213. Diffraction data analysis indicates the presence of five molecules per asymmetric unit. Data exhibit icosahedral point-group symmetry. Enzyme might assembles into a 60-mer exhibiting 235 point-group symmetry and crystallizes as such in space group I23. In this case, the combination of crystallographic and noncrystallographic symmetry elements results in an arrangement of the icosahedrons in the cubic crystal with one pentamer in the asymmetric unit. Another explanation is that the packing of the molecules itself mimics icosahedral symmetry. In this case both space groups I23 and I213 would be possible
Cloning: expressed in Escherichia coli
Purification: using affinity chromatography and gel filtration
Names used: tetrahydrodipicolinate-N-succinyltransferase

Nguyen, L.; Kozlov, G.; Gehring, K. Structure of Escherichia coli tetrahydrodipicolinate N-succinyltransferase reveals the role of a conserved C-terminal helix in cooperative substrate binding (2008), FEBS Lett., 582, 623-626.
Organisms: Escherichia coli
Protein: dapD (Q8X8Y7)
Substrates and products: succinyl-CoA + L-2-aminopimelate -> CoA + N-succinyl-L-aminopimelate; succinyl-CoA + tetrahydrodipicolinate -> ?
Crystal structure: crystal structure of DapD from Escherichia coli at 2.0 A resolution is shown. Comparison of the structure with the homologous enzyme from Mycobacterium bovis reveals the C-terminal helix undergoes a large rearrangement upon substrate binding, which contributes to cooperativity in substrate binding
Cloning: expressed in Escherichia coli as a His-tagged fusion protein
Purification: using Ni-NTA chromatography
Names used: tetrahydrodipicolinate-N-succinyltransferase; THDP

Schuldt, L.; Weyand, S.; Kefala, G.; Weiss, M.S. The three-dimensional Structure of a mycobacterial DapD provides insights into DapD diversity and reveals unexpected particulars about the enzymatic mechanism (2009), J. Mol. Biol., 389, 863-879.
Organisms: Mycobacterium tuberculosis
Protein: dapD (P9WP21)
Metals and ions: Ca2+ (slight increase of enzyme activity); Mg2+ (stabilizes quartenary enzyme structure, slight increase of enzyme activity); Mn2+ (slight increase of enzyme activity); Na+ (stabilizes quartenary enzyme structure)
Inhibitors (-): acetate (caused by inhibition of succinyl-CoA-binding or pH effect); Co2+ (partial inhibition); Zn2+ (1 mM, complete loss of enzyme acitivity)
Function: physiological function (part of L-lysine biosynthetic pathway)
Variants: E199A (completely inactive mutant); G222P (completely inactive mutant); binary complex of Mtb-DapD and succinyl-CoA
Subunits: trimer
Cloning: expression in Escherichia coli
Purification: affinity and size-exclusion chromatography
Names used: DapD; Mtb-DapD (in complex with cofactor succinyl-CoA); tetrahydrodipicolinate N-succinyltransferase

Schnell, R.; Oehlmann, W.; Sandalova, T.; Braun, Y.; Huck, C.; Maringer, M.; Singh, M.; Schneider, G. Tetrahydrodipicolinate N-succinyltransferase and dihydrodipicolinate synthase from Pseudomonas aeruginosa: structure analysis and gene deletion (2012), PLoS ONE, 7, e31133.
Organisms: Pseudomonas aeruginosa
Protein: gene dapD
Natural substrates and products: succinyl-CoA + (S)-2,3,4,5-tetrahydropyridine-2,6-dicarboxylate + H2O -> CoA + N-succinyl-L-2-amino-6-oxoheptanedioate (the enzyme is absolutely specific for the L-2-aminopimelate enantiomer)
Substrates and products: no activity ith L-lysine, adipic acid, alpha-amino-adipic acid, L-epsilon-acetyl-lysine, L-glutamate, L-glutamine, L-norleucine, substrate specificity for DapD, overview. Binding of CoA to PaDapD does not induce any large conformational changes, ternary complex structure of DapD with bound CoA and succinate, overview; succinyl-CoA + (S)-2,3,4,5-tetrahydropyridine-2,6-dicarboxylate + H2O -> CoA + N-succinyl-L-2-amino-6-oxoheptanedioate (the enzyme is absolutely specific for the L-2-aminopimelate enantiomer, L-2-aminopimelate and weak inhibitor D-2-aminopimelate bind at the same site of the enzyme. Binding interaction analysis of the ligands in the enzyme active site suggests a misalignment of the amino group of D-2-aminopimelate for nucleophilic attack on the succinate moiety of the co-substrate succinyl-CoA as the structural basis of specificity and inhibition)
Cofactors: succinyl-CoA
Metals and ions: Mg2+
Inhibitors (-): D-2-aminopimelate (very weak competitive inhibition, L-2-aminopimelate and D-2-aminopimelate bind at the same site of the enzyme. Binding interaction analysis of the ligands in the enzyme active site suggests a misalignment of the amino group of D-2-aminopimelate for nucleophilic attack on the succinate moiety of the co-substrate succinyl-CoA as the structural basis of specificity and inhibition)
IC50: 20 mM for D-2-aminopimelate (pH 7.5, 22°C)
KM: reaction kinetics for DapD, overview; 7 mM for (S)-2,3,4,5-tetrahydropyridine-2,6-dicarboxylate (pH 7.5, 22°C)
Function: evolution (the DAP biosynthesis pathway is present in most Gram-negative bacteria and mycobacteria); metabolism (tetrahydrodipicolinate N-succinyltransferase catalyses the transfer of the succinyl moiety of succinyl-CoA to the alpha-amino group of tetrahydrodipicolinate, the first committed step in the succinylase branch of the DAP biosynthesis pathway, diaminopimelic acid pathway of lysine biosynthesis, overview)
Subunits: trimer (the subunit of PaDapD consists of three domains, the N-terminal globular domain, a central domain, and a C-terminal domain, overview)
Molecular weight: 110000 Da (recombinant DapD, gel filtration)
pH optimum: 7.5 (assay at)
Temperature optimum: 22 °C (assay at)
Crystal structure: purified recombinant His6-tagged DapD with bound L-2-aminopimelate and D-2-aminopimelate or in complex with CoA/succinate, hanging drop vapour diffusion method, mixing of 0.002 ml of 26 mg/ml protein in 25 mM Tris-HCl pH 8.0, and 150 mM NaCl, with or without 10-15 mM CoA, with 0.002 ml of reservoir solution containing 19-20% of PEG3350, 0.3-0.4 M succinate, pH 6.2, and equilibration against reservoir solution for 1-2 days, incubation of the enzyme with formyl-CoA leads to better crystals, soaking of apoenzyme crystals in solution containing L-2-aminopimelate and D-2-aminopimelate, the CoA-complex also contains a succinatemolecule bound next to the acceptor arm of the CoA in the active site cleft, X-ray diffraction structure determination and analysis at 1.8-2.95 A resolution, molecular replacement
Cloning: gene dapD, phylogenetic tree, expression of His-tagged DapD in Escherichia coli strain BL21(DE3)
Purification: recombinant His-tagged DapD from Escherichia coli strain BL21(DE3) by nickel affinity chromatography, removal of te the N-terminal His6-tag by thrombin cleavage is not successful
Application: DapA is not an optimal target for drug development against Pseudomonas aeruginosa
Names used: DapD; PA3666; tetrahydrodipicolinate N-succinyltransferase

Sagong, H.Y.; Kim, K.J. Crystal structure and biochemical characterization of tetrahydrodipicolinate N-succinyltransferase from Corynebacterium glutamicum (2015), J. Agric. Food Chem., 63, 10641-10646.
Organisms: Corynebacterium glutamicum, Corynebacterium glutamicum DSM 20300
Protein: dapD (Q8NRE3) [Corynebacterium glutamicum, Corynebacterium glutamicum DSM 20300]
Crystal structure: structure in complex with succinyl-CoA. Enzyme functions as a trimer, and each monomer consists of an N-terminal helical domain, a left-handed beta-helix domain, and a beta C-terminal domain. The position of the C-terminal domain changes slightly as the cofactor binds to the enzyme. The structure of DapD in complex with the substrate analogue 2-aminopimelate reveals that the analogue is stabilized by conserved residues [Corynebacterium glutamicum]
Names used: DapD [Corynebacterium glutamicum]

Manning, M.E.; Danson, E.J.; Calderone, C.T. Functional chararacterization of the enzymes TabB and TabD involved in tabtoxin biosynthesis by Pseudomonas syringae (2018), Biochem. Biophys. Res. Commun., 496, 212-217 .
Organisms: Pseudomonas amygdali pv. tabaci
Protein: tabB (P31852)
Substrates and products: no substrates: 5,5'-dithio-bis-(2-nitrobenzoic acid), L-aminoadipic acid, poor substrate: acetyl-CoA; succinyl-CoA + tetrahydrodipicolinate -> CoA + (2S)-2-(3-carboxypropanamido)-6-oxoheptanedioate
KM: 0.11 mM for succinyl-CoA (pH 7.5, 25°C); 0.19 mM for tetrahydrodipicolinate (pH 7.5, 25°C)
kcat: 0.22 s-1 for succinyl-CoA (pH 7.5, 25°C)
kcat/KM: 1.14 mM-1 s-1 for tetrahydrodipicolinate (pH 7.5, 25°C); 1.97 mM-1 s-1 for succinyl-CoA (pH 7.5, 25°C)
Cloning: expression in Escherichia coli
Names used: TabB